Relations of Homo sapiens MGST2 in HumanCyc, through Pathway Commons
The pairs below are inferred automatically from reactions and complexes. Any citations are for those, not for the pair itself.

MGST2 catalyses a step that follows the step catalysed by ESD [PMID 3372534, 3770744, 4436331, 4768551, 8703034, 8812420 and 2 more]; ETHE1 [PMID 19136963, 23144459]; GSR [PMID 923580, 947404, 1569062, 3372534, 4448168, 8703034 and 4 more]; GSS [PMID 3372534, 7646467, 8703034, 8812420, 9278457, 10369661 and 1 more]; HAGH; N6AMT1 [PMID 21193388]; TRMT112 [PMID 21193388]; TST [PMID 25225291].
MGST2 catalyses a step that precedes the step catalysed by CLCN6; SLC4A10; SLC4A8 [PMID 11133997].
MGST2 controls consumption of 1-chloro-2,4-dinitrobenzene.
MGST2 controls production of S-(2,4-dinitrophenyl)glutathione(1-); chloride.